Hacd1 (MGI:MGI:1353592)
Organism: Mus musculus
Type: Gene Ontology causal activity model

Annotated activities:
- Hacd1 acts causally upstream of or within myotube differentiation [genetic interaction: PMID 22106411]
- Hacd1 acts causally upstream of or within regulation of G1/S transition of mitotic cell cycle (occurs in myoblast) [mutant phenotype: PMID 22106411]
- Hacd1 acts causally upstream of or within regulation of G2/M transition of mitotic cell cycle (occurs in myoblast) [mutant phenotype: PMID 22106411]